Signal recognition particle receptor FtsY (ftsY, b3464, UniProt P10121)

Organism: Escherichia coli K-12 MG1655
EC: 3.6.5.4
General function: SRP-dependent cotranslational protein targeting to membrane
Specific function: Involved in targeting and insertion of nascent membrane proteins into the cytoplasmic membrane. Acts as a receptor for the complex formed by the signal recognition particle (SRP) and the ribosome-nascent chain (RNC). Interaction with SRP-RNC leads to the transfer of the RNC complex to the Sec translocase for insertion into the membrane, the hydrolysis of GTP by both Ffh and FtsY, and the dissociation of the SRP-FtsY complex into the individual components.

Gene Ontology
Function: cytosol; GTP binding; GTPase activity; intrinsic component of plasma membrane; metabolic process; SRP-dependent cotranslational protein targeting to membrane